Pathway figure: Cell biology of APOL1
Paper: The cell biology of APOL1. John F. O’Toole, et al. Semin Nephrol. ;37(6):538-545. PMC5678957, F1
Candidate Homo sapiens genes, from OCR of the figure and alias matching: TFEB, APOL1, STAT3

Caption: (A) APOL1 enters the trypanosome as a component of HDL3 particles via endocytosis at the flagellar pocket and is trafficked to the lysosome. Independent studies report different mechanisms of trypanosomal killing. Activation of the APOL1 channel activity within the lysosome has been reported to cause lysosomal swelling and trypanolysis. Others have found trypanolytic activity has localized to the plasma membrane, or the mitochondria. (B) Studies overexpressing APOL1 in human cells have reported that its expression leads to the movement of the transcription factor EB (TFEB) from the cytosol to the nucleus where it induces the transcription of genes necessary for the upregulation of lysosomal biogenesis and increases endosomal trafficking. The upregulation of these pathways contributes to the restriction of HIV-1 infection in this report. (C) Other investigators found that overexpressed APOL1-G1 and-G2, but not G0, can localize to the plasma membrane where it allows the efflux of potassium driving the phosphorylation and activation of p38 MAPK and inhibition of gp130-STAT3 signaling that may change the cells transcriptional program. Activation of the p38/STAT3 pathway downstream of channel activity at the plasma membrane was observed only after expression of the kidney disease risk variants of APOL1.
